Reaction: Oxidized ferredoxin + (3Z)-Phytochromobilin <-> Reduced ferredoxin + Biliverdin (SABIO-RK)